An enzyme class
Reactions measured:
- Glycerate 3-phosphate + NAD+ <-> NADH + H+ + 3-Phosphohydroxypyruvate
- NADH + H+ + 2-Oxoglutarate <-> NAD+ + 2-Hydroxyglutarate
- NAD+ + 3-Phospho-D-glycerate <-> NADH + H+ + 3-Phosphohydroxypyruvate

EC 1.1.1.95, phosphoglycerate dehydrogenase (SABIO-RK enzyme)
Other names: 3-phospho-D-glycerate:NAD+ 2-oxidoreductase; D-3-phosphoglycerate:NAD+ oxidoreductase; alpha-phosphoglycerate dehydrogenase; 3-phosphoglycerate dehydrogenase; 3-phosphoglyceric acid dehydrogenase; D-3-phosphoglycerate dehydrogenase; glycerate 3-phosphate dehydrogenase; glycerate-1,3-phosphate dehydrogenase; phosphoglycerate oxidoreductase; phosphoglyceric acid dehydrogenase; SerA; 3-phosphoglycerate:NAD+ 2-oxidoreductase; SerA 3PG dehydrogenase; 3PHP reductase; alphaKG reductase; D- and L-HGA
Class: Oxidoreductases > Acting on the CH-OH group of donors > With NAD(+) or NADP(+) as acceptor